Common PI3K pathway aberrations found in a variety of solid tumor types
Inhibition of the PI3K/AKT/mTOR Pathway in Solid Tumors. Patricia Mucci LoRusso. J Clin Oncol. 2016 Nov 1;34(31):3803-3815. PMC6366304, F1

Common PI3K pathway aberrations found in a variety of solid tumor types. Activation of the PI3K pathway contributes to tumor growth, survival, and resistance to anticancer therapies. FGFR2, fibroblast growth factor receptor 2; GBM, glioblastoma multiforme; HER2, human epidermal growth factor receptor 2; HNSCC, head and neck squamous cell carcinoma; INPP4B, inositol polyphosphate 4-phosphatase type II; MET, hepatocyte growth factor receptor; mTORC, mammalian target of rapamycin complex; NSCLC, non–small-cell lung cancer; PI3K, phosphoinositide 3-kinase; PIP2, phosphatidylinositol 4,5-bisphosphate; PIP3, phosphatidylinositol 3,4,5-trisphosphate; PTEN, phosphatase and tensin homolog; PTPN12, protein tyrosine phosphatase nonreceptor 12; RTK, receptor tyrosine kinase; SCLC, small-cell lung cancer; TNBC, triple-negative breast cancer. Adapted from a figure provided by Ana Maria Gonzalez-Angulo.

Text mining of the figure suggests these Homo sapiens genes: FGFR2, PIK3R1, PIK3CA, PTEN, AKT1, INPP4B, PTPN12
